peptidoglycan cross-bridge biosynthesis II (E. faecium) (MetaCyc pathway; reactions matched in BKMS-react)

1. Und-PP-[beta-D-GlcNAc-(1rarr4)]-MurNAc-L-Ala-gamma-D-iGln-(6-N-beta-D-Asp)-L-Lys-D-Ala-D-Ala + ammonium + ATP = H+ + Und-PP-[beta-D-GlcNAc-(1rarr4)]-MurNAc-L-Ala-gamma-D-iGln-(6-N-beta-D-Asn)-L-Lys-D-Ala-D-Ala + AMP + diphosphate
   enzyme:  (EC 6.3.1)
   note: natural substrates
   ids: MetaCyc RXN-11338
2. Und-PP-[beta-D-GlcNAc-(1->4)]-MurNAc-L-Ala-gamma-D-iGln-L-Lys-D-Ala-D-Ala + D-aspartate + ATP = H+ + Und-PP-[beta-D-GlcNAc-(1rarr4)]-MurNAc-L-Ala-gamma-D-iGln-(6-N-beta-D-Asp)-L-Lys-D-Ala-D-Ala + ADP + phosphate
   enzyme: D-aspartate ligase (EC 6.3.1.12)
   note: This reaction is different from the official EC reaction in that the substrates have a |FRAME: CPD-12296| rather than a |FRAME: D-GLT| residue at position 2 of the pentapeptide. This reflects the actual composition found in most organisms that possess this enzyme |CITS: [5638594]|.; natural substrates
   ids: MetaCyc RXN-11342
Gene names in square brackets are Swiss-Prot proteins with that EC number.